procyanidin B1
Mus musculus, Comparative Toxicogenomics Database, MeSH C479579

Procyanidin B1 results in increased expression of protein:
- Cat, Ogg1 (PMID 34684730)
- Insr (PMID 34342938)

Procyanidin B1 results in decreased expression of mRNA:
- Casp3, Trp53 (PMID 34684730)

Procyanidin B1 results in decreased activity of protein:
- Pck1, Pygl (PMID 34342938)

Procyanidin B1 results in increased activity of protein:
- Gys2 (PMID 34342938)

Procyanidin B1 results in increased expression of mRNA:
- Ogg1 (PMID 34684730)

Procyanidin B1 results in decreased expression of protein:
- Trp53 (PMID 34684730)

Interactions in context:
- [procyanidin B1 co-treated with p-coumaric acid] results in increased activity of GYS2 protein (PMID 34342938)
- [p-coumaric acid co-treated with procyanidin B1] results in increased expression of INSR protein (PMID 34342938)
- [procyanidin B1 co-treated with p-coumaric acid] results in increased expression of and results in increased phosphorylation of IRS1 protein (PMID 34342938)
- procyanidin B1 results in increased expression of and results in increased phosphorylation of IRS1 protein (PMID 34342938)
- [procyanidin B1 co-treated with p-coumaric acid] results in decreased activity of PCK1 protein (PMID 34342938)
- [procyanidin B1 co-treated with p-coumaric acid] results in decreased activity of PYGL protein (PMID 34342938)

Effects on cell and tissue processes:
- procyanidin B1 results in decreased apoptotic process, in Blastocyst (PMID 34684730)
- [p-coumaric acid co-treated with procyanidin B1] results in increased negative regulation of detection of glucose, in Blood (PMID 34342938)
- procyanidin B1 results in increased negative regulation of detection of glucose, in Blood (PMID 34342938)
- [p-coumaric acid co-treated with procyanidin B1] results in increased negative regulation of gluconeogenesis, in Blood (PMID 34342938)
- procyanidin B1 results in increased negative regulation of gluconeogenesis, in Blood (PMID 34342938)
- [p-coumaric acid co-treated with procyanidin B1] results in decreased negative regulation of glycogen biosynthetic process, in Blood (PMID 34342938)
- procyanidin B1 results in decreased negative regulation of glycogen biosynthetic process, in Blood (PMID 34342938)
- [p-coumaric acid co-treated with procyanidin B1] results in increased negative regulation of insulin secretion, in Blood (PMID 34342938)
- procyanidin B1 results in increased negative regulation of insulin secretion, in Blood (PMID 34342938)
- [p-coumaric acid co-treated with procyanidin B1] results in increased positive regulation of glucose metabolic process, in Blood (PMID 34342938)
- [[p-coumaric acid co-treated with procyanidin B1] results in increased positive regulation of glucose metabolic process] which results in decreased abundance of Blood Glucose, in Blood (PMID 34342938)
- [procyanidin B1 results in increased positive regulation of glucose metabolic process] which results in decreased abundance of Blood Glucose, in Blood (PMID 34342938)
